Text mining of the figure suggests these Homo sapiens genes: APOE, CLU, DNMBP, PICALM, CR1, BACE1, PSEN1, CALHM1, SORL1

Caption: Overview of several disease pathways involved in AD pathogenesis. Causal AD genes and AD risk factors are marked in blue. APP is synthesized by the endoplasmatic reticulum (ER) and the Golgi apparatus (1). Following the amyloidogenic pathway in neurons, APP is cleaved by β-secretase (BACE1) and γ-secretase (PSEN) to generate Aβ peptides and the amyloid intracellular domain [AICD] (2), which influences the transcription of several genes (3). In the APP retromer recycling pathway (1), APP is redirected to endosomes by SORL1. PICALM has a presumed role in APP endocytotic recycling (1). Aβ monomers aggregate into Aβ fibrils, causing amyloid plaques in brain parenchyma and vasculature (4). Aβ activates microglia and astrocytes, inducing the complement system, local inflammatory responses and oxidative stress (5). CR1 is the receptor of the complement C3b protein and participates in the clearance of Aβ from circulation (6). Besides causing increased Aβ endocytosis into glial cells, CLU is involved in Aβ clearance at the blood–brain barrier (7). APOE enhances amyloid plaque formation by conformational changes of Aβ. Clusterin (APOJ) and APOE are the main escorting proteins of Aβ in brain (7). Both are also important in cholesterol metabolism at the neuronal membrane (8) and high intracellular cholesterol may enhance APP amyloidogenic processing (2), which in turn can lead to membrane damage (9). Moreover, impaired cholesterol metabolism may influence synaptic dysfunction (10). Both PICALM and DNMBP are related at the synapse (10). Interaction of Aβ oligomers at the membrane is further connected to the calcium hypothesis in AD (11). Polymorphisms in the Ca2+ channel CALHM1 impair Ca2+ permeability at the plasma membrane (11). In addition, PSENs function as ER Ca2+-leak channels and several early-onset mutations impair Ca2+-leak-channel function, resulting in an excessive Ca2+ accumulation in the cytosol. An excessive Ca2+ is taken up by mitochondria, further leading to oxidative stress and apoptosis (12).
Paper: Current status on Alzheimer disease molecular genetics: from past, to present, to future. Karolien Bettens, et al. Hum Mol Genet. 2010 Apr 15;19(R1):R4-R11. PMC2875058, F2
Pathway figure: Several disease pathways involved in AD pathogenesis
